Operon: yqaE-kbp
Species: Escherichia coli K-12 MG1655
Database: RegulonDB 14.5
Location: 2796337-2797028, reverse strand
Promoter sequences: the transcription start is the capital letter

Genes in order:
1. yqaE (b2666): Pmp3 family protein YqaE
2. kbp (b2665): K+ binding protein

Transcription units:
- kbp, from promoter kbpp4 (sigma38), start -28 from kbp, sequence attaaacctgtgctcatccccgcggcgttaacgcgccgcgttcctctgctacactttctgAgtgtttccgttaacgaatga; activated by ppGpp. Weak evidence, PMID 23564175.
- yqaE, from promoter yqaEp, start -57 from yqaE, sequence gcagcgtaaatgagagtaaaagcgtaagctgaaactggcaggctccgctaaaattactacGcttaagagataaaatctctt; activated by CpxR-phosphorylated, ppGpp; repressed by CyaR. Strong evidence, PMID 18978044.
- yqaE, kbp, from promoter yqaEp, start -57 from yqaE, sequence gcagcgtaaatgagagtaaaagcgtaagctgaaactggcaggctccgctaaaattactacGcttaagagataaaatctctt; activated by CpxR-phosphorylated. Strong evidence, PMID 25422305.
